Peptidyl-diphthamide biosynthesis in Danio rerio (Zebrafish) (Brachydanio rerio)

Class: Protein modification

Member: 2-(3-amino-3-carboxypropyl)histidine synthase subunit 1, gene dph1, UniProt Q567W6, EC 2.5.1.108
  L-histidyl-[translation elongation factor 2] + S-adenosyl-L-methionine = 2-[(3S)-amino-3-carboxypropyl]-L-histidyl-[translation elongation factor 2] + S-methyl-5'-thioadenosine + H(+) [RHEA:36783]
  Cofactors: [4Fe-4S] cluster
  Location: Nucleus. Cytoplasm
Member: 2-(3-amino-3-carboxypropyl)histidine synthase subunit 2, gene dph2, UniProt A4QN59
  Cofactors: [4Fe-4S] cluster
  Function: Required for the first step of diphthamide biosynthesis, a post-translational modification of histidine which occurs in elongation factor 2 (By similarity). Dph1 and dph2 transfer a 3-amino-3-carboxypropyl (ACP) group from S-adenosyl-L-methionine (SAM) to a histidine residue, the reaction is assisted by a reduction system comprising dph3 and a NADH-dependent reductase (By similarity). Facilitates the reduction of the catalytic iron-sulfur cluster found in the dph1 subunit (By similarity).
  Evidence for the pathway: curator inference
Member: Diphthine--ammonia ligase, gene dph6, UniProt A2RV01, EC 6.3.1.14
  diphthine-[translation elongation factor 2] + NH4(+) + ATP = diphthamide-[translation elongation factor 2] + AMP + diphosphate + H(+) [RHEA:19753]
